Mpz (MGI:MGI:103177)
Organism: Mus musculus
Type: Gene Ontology causal activity model

Annotated activities:
- Mpz acts causally upstream of or within cell-cell junction maintenance [mutant phenotype: PMID 11749037]
- Mpz acts causally upstream of or within myelination [mutant phenotype: PMID 20731761]